Relations of Homo sapiens KIF13A in Comparative Toxicogenomics Database, through Pathway Commons
Pathway Commons computed the links between genes from records about chemicals. Many just mean that two genes share a chemical or a treatment in the cited papers.

KIF13A has its expression controlled by NOG [PMID 27188386].
KIF13A has its state changed by AQP7 [PMID 11972053, 32406909]; AQP9 [PMID 11972053, 19341753, 32406909]; AS3MT [PMID 28537708, 32406909]; CTSL [PMID 23968587, 32406909]; GSTO1 [PMID 16930657, 32406909]; PNP [PMID 12928150, 19248796, 32406909]; SLCO1B1 [PMID 16479312, 32406909].
KIF13A is affected by (-)-epigallocatechin 3-gallate [PMID 22079256]; FR900359 [PMID 37730182]; acrolein [PMID 32699268]; alpha-pinene [PMID 32699268]; aristolochic acid A [PMID 33212167]; arsenite(3-) [PMID 32406909]; bazedoxifene [PMID 19914376]; benzo[a]pyrene [PMID 27901495, 30157460]; bisphenol A [PMID 28196854, 29275510]; butanal [PMID 26079696]; caffeine [PMID 35688186]; cobalt dichloride [PMID 19320972]; copper(II) sulfate [PMID 19549813]; cyclosporin A [PMID 25562108]; dorsomorphin [PMID 27188386]; formaldehyde [PMID 20655997]; methylparaben [PMID 31745603]; ozone [PMID 32699268, 35430440]; panobinostat [PMID 26272509]; pentanal [PMID 26079696]; phenylmercury acetate [PMID 26272509, 27188386]; picoxystrobin [PMID 33512557]; potassium chromate [PMID 22079256]; sulforaphane [PMID 31838189]; sunitinib [PMID 31533062].
KIF13A is affected by thifluzamide [PMID 33512557]; trichostatin A [PMID 24935251, 26272509, 27188386]; valproic acid [PMID 17292431, 23179753, 24383497, 24935251, 25979313, 26272509 and 2 more]; volatile organic compound [PMID 32699268]; vorinostat [PMID 26272509, 27188386]; zoledronic acid [PMID 28871336].
KIF13A is in a complex with G3BP1.